Candidate Homo sapiens genes, from OCR of the figure and alias matching: TCEA1, RPS11, PYCARD

Caption: Precursor pools (Acetyl-CoA, S2, etc) are represented by circles and connected by arrows. E: Enzymes are followed by a number that refers to the position in the pathway (enzyme numbers are as in ). Regulatory factors are affecting both precursor pool sizes and enzymatic activities (e.g., AS-C: allatostatin C).
Paper: A coordinated expression of biosynthetic enzymes controls the flux of juvenile hormone precursors in the corpora allata of mosquitoes. Marcela Nouzova, et al. Insect Biochem Mol Biol. ;41(9):660-669. PMC3129432, F9
Pathway figure: A coordinated expression of biosynthetic enzymes controls the flux of juvenile hormone precursors in the corpora allata of mosquitoes
